One subsystem of González-Domenech2012_MetabolicNetwork_iCG238 (BioModels MODEL1110130000), a genome-scale metabolic model of Blattabacterium cuenoti: 1 reaction and 1 gene.

- ATP_C10H12N5O13P3 + Thiamin_C12H17N4OS => AMP_C10H12N5O7P + H+_H + Thiamine diphosphate_C12H16N4O7P2S in the cytosol. thiamine diphosphokinase (EC 2.7.6.2), encoded by BLBBGE_618.

Subsystem: Thiamine Metabolism